Type: synthetic organic

Targets:
- leucine rich repeat kinase 2 [LRRK2] (inhibitor, binding; pKi 9.0; human; PMID 24354345)
- leucine rich repeat kinase 2 [LRRK2] (inhibitor, inhibition, selective; pIC50 8.1; human; PMID 24354345)
- TTK protein kinase [TTK] (inhibitor, inhibition; pKi 7.3; human; PMID 24354345)

Ligand: GNE-7915